Relations of Homo sapiens PPP2R2B-IT1 in Comparative Toxicogenomics Database, through Pathway Commons

PPP2R2B-IT1 is affected by propofol [PMID 35238236].